LCE3D
Organism: Homo sapiens
Identifier: Q9BYE3
Protein name: Late cornified envelope protein 3D

Regulation collected from pathway and interaction resources:
AR (Androgen receptor) regulates transcription of LCE3D [HTRIdb; PMID 20610535]
Binding partners, no direction known: MDFI [HuRI, IntAct; PMID 32296183]; SPRY1 [HuRI, IntAct; PMID 32296183]

Intercellular roles and location: intracellular